small acid-soluble spore protein H (minor)
KEGG ortholog K06425
Symbol: sspH

[Functional classification]
- KEGG Orthology (KO) > Not Included in Pathway or Brite > Unclassified: signaling and cellular processes > Cell growth

[Genes in model organisms]
- Bacillus subtilis subsp. subtilis 168: sspH

[References]
- Cabrera-Hernandez A et al. Regulation of four genes encoding small, acid-soluble spore proteins in Bacillus subtilis. Gene 232:1-10 (1999) PMID:10333516
